Organism: Mus musculus

Receptors in cell-cell communication lists:
1. [this ligand] (Gap junction beta-5 protein): listed by NeuronChatDB; Gap-junction-protein

Ligand: Gjb5
Protein name: Gap junction beta-5 protein